GMP biosynthesis in Candida glabrata (strain ATCC 2001 / BCRC 20586 / JCM 3761 / NBRC 0622 / NRRL Y-65 / CBS 138) (Yeast) (Nakaseomyces glabratus)

Class: Purine metabolism

Sub-pathway: GMP from XMP (L-Gln route)
Step 1 of 1: GMP synthase [glutamine-hydrolyzing], gene GUA1 (CAGL0F03927g), UniProt Q6FUF3, EC 6.3.5.2
  XMP + L-glutamine + ATP + H2O = GMP + L-glutamate + AMP + diphosphate + 2 H(+) [RHEA:11680]
  Cofactors: Mg(2+)
  Location: Cytoplasm, cytosol
  Function: Catalyzes the conversion of xanthine monophosphate (XMP) to GMP in the presence of glutamine and ATP through an adenyl-XMP intermediate.
  Evidence for the pathway: by similarity
